Triglycerides
Oryctolagus cuniculus, Comparative Toxicogenomics Database, MeSH D014280

Effects on cell and tissue processes:
- [Cholesterol, Dietary affects triglyceride homeostasis] which results in increased abundance of Triglycerides, in Serum (PMID 27941169)
- [Dietary Fats affects triglyceride homeostasis] which affects the abundance of Triglycerides, in Serum (PMID 29372034)
- nilotinib inhibits the reaction [[Cholesterol, Dietary affects triglyceride homeostasis] which results in increased abundance of Triglycerides], in Serum (PMID 27941169)
- protosappanin A inhibits the reaction [[Dietary Fats affects triglyceride homeostasis] which affects the abundance of Triglycerides], in Serum (PMID 29372034)
- Rosuvastatin Calcium inhibits the reaction [[Dietary Fats affects triglyceride homeostasis] which affects the abundance of Triglycerides], in Serum (PMID 29372034)
